# References for The TMEM205 (TMEM205) Family (TC 9.A.55)

Attwood, M.M., A. Krishnan, V. Pivotti, S. Yazdi, M.S. Almén, and H.B. Schiöth. (2016). Topology based identification and comprehensive classification of four-transmembrane helix containing proteins (4TMs) in the human genome. BMC Genomics 17: 268.
Ferraro, G., V. Sanfilippo, L. Chiaverini, C. Satriano, T. Marzo, A. Merlino, and D. La Mendola. (2023). Cisplatin binding to angiogenin protein: new molecular pathways and targets for the drug''s anticancer activity. Dalton Trans. [Epub: Ahead of Print]
Gallenito, M.J., T.S. Qasim, J.N. Tutol, V. Prakash, S.C. Dodani, and G. Meloni. (2020). A recombinant platform to characterize the role of transmembrane protein hTMEM205 in Pt(II)-drug resistance and extrusion. Metallomics 12: 1542-1554.
Heynemann, S., H. Yu, L. Churilov, G. Rivalland, K. Asadi, R. Mosher, F. Hirsch, C. Rivard, and P. Mitchell. (2021). NaPi2b expression in a large surgical Non-Small Cell Lung Cancer (NSCLC) cohort. Clin Lung Cancer. [Epub: Ahead of Print]
Shen, D.W. and M.M. Gottesman. (2012). RAB8 enhances TMEM205-mediated cisplatin resistance. Pharm Res 29: 643-650.
Shen, D.W., J. Ma, M. Okabe, G. Zhang, D. Xia, and M.M. Gottesman. (2010). Elevated expression of TMEM205, a hypothetical membrane protein, is associated with cisplatin resistance. J Cell Physiol 225: 822-828.
Wang, Y., J.Y. Yin, X.P. Li, J. Chen, C.Y. Qian, Y. Zheng, Y.L. Fu, Z.Y. Chen, H.H. Zhou, and Z.Q. Liu. (2014). The association of transporter genes polymorphisms and lung cancer chemotherapy response. PLoS One 9: e91967.